# NC1
Type: synthetic organic

Targets:
- protein tyrosine phosphatase non-receptor type 1 [PTPN1] (inhibitor, inhibition; pKi 5.1; human; PMID 30979725)
- protein tyrosine phosphatase non-receptor type 22 [PTPN22] (inhibitor, inhibition, selective; pKi 5.4; human; PMID 30979725)